juglone biosynthesis

Source: MetaCyc pathway diagram

Identifier: PWY-5795

Processes:
1. 1,4-naphthoquinone + O2 + A(H2) => A + juglone + H2O
2. 2-carboxy-1,4-naphthoquinol + A + H+ => CO2 + A(H2) + 1,4-naphthoquinone
